4 reactions in ModelSEED biochemistry, ordered through shared intermediates.

1. UDP-glucose + D-glucose-6-phosphate <=> UDP + H+ + Trehalose 6-phosphate
  UDP-glucose:D-glucose-6-phosphate 1-alpha-D-glucosyltransferase, rxn00605; EC 2.4.1.15; dG'0 -2.3 +/- 0.0 kcal/mol (openTECR)
2. H2O + Trehalose 6-phosphate <=> Phosphate + TRHL
  Trehalose-6-phosphate phosphohydrolase, rxn02004; EC 3.1.3.12; dG'0 -3.3 +/- 1.5 kcal/mol (dGPredictor)
3. UDP-glucose + alpha-D-Glucose 6-phosphate <=> UDP + H+ + Trehalose 6-phosphate
  UDPglucose:D-glucose-6-phosphate 1-alpha-D-glucosyltransferase, rxn15362; EC 2.4.1.15; dG'0 -2.3 +/- 0.0 kcal/mol (openTECR)
4. alpha-D-Glucose 6-phosphate + UDP-GLUCOSE <=> UDP + H+ + Trehalose 6-phosphate
  alpha,alpha-trehalose phosphate synthase (UDP-forming), rxn27383; EC 2.4.1.15; dG'0 -2.3 +/- 0.0 kcal/mol (openTECR)

These steps belong to the MetaCyc pathway trehalose biosynthesis I.
Classes: Trehalose Biosynthesis; Organic Solute Biosynthesis; Metabolic Regulator Biosynthesis; Sugar Biosynthesis; Carbohydrate Biosynthesis